Category: Sarcoglycan;StructuralAndAdhesion
Organism: Homo sapiens
Source: Surfaceome, subclasses

Members (5):
- SGCA, SGCB, SGCD, SGCE, SGCZ